Mitogen-activated protein kinase HOG1 (HOG1, YLR113W, UniProt P32485); also called MAP kinase HOG1, High osmolarity glycerol response protein 1

Organism: Saccharomyces cerevisiae S288C
EC: 2.7.11.24
General function: transcription, DNA-templated
Specific function: Mitogen-activated protein kinase involved in a signal transduction pathway that is activated by changes in the osmolarity of the extracellular environment. Controls osmotic regulation of transcription via the stress response element (STRE) in promoters of target genes. Upon osmotic shock, associates with the SKO1-SSN6-TUP1 complex, phosphorylates SKO1, and converts it into an activator that subsequently recruits Swi/Snf and SAGA complexes. Activates the SMP1 transcription factor and the RCK2 kinase, both also involved in the regulation of the expression of a subset of osmotic stress-related genes. Phosphorylation of HSL1 by HOG1 leads to a G2 arrest essential for cell survival at high osmolarity. Mediates also cell-cycle arrest in G1 phase by the dual targeting of SIC1. Regulates MFA2 ARE-mediated translation in response to carbon source. Targets RDP3 histone deacetylase to osmoresponsive promoters to induce gene expression on stress. Plays an essential role in maintaining water homeostasis, arsenite detoxification, copper-resistance, hydrogen peroxide response, adaptation to citric acid stress, and repression of the mating pathway activity. Required for the Golgi apparatus localization of MNN1.

Pathways
Stress-activated signalling pathways: high osmolarity (PW002516); Stress-activated signalling pathways: high osmolarity test 1 (PW002773); Stress-activated signalling pathways: low osmolarity (PW002515)

Gene Ontology
Function: MAP kinase activity; chromatin binding; cellular response to osmotic stress; positive regulation of transcription from RNA polymerase II promoter in response to osmotic stress; regulation of macroautophagy; regulation of nuclear cell cycle DNA replication; regulation of transcription from RNA polymerase II promoter in response to osmotic stress; response to arsenic-containing substance; ATP binding; nucleus; cytoplasm; positive regulation of transcription from RNA polymerase II promoter; protein phosphorylation; cellular response to heat; hyperosmotic response; osmosensory signaling pathway; transcription, DNA-templated